# 11-Dehydro-thromboxane B2
KEGG compound C05964

## Properties
Formula: C20H32O6
Exact mass: 368.2199
Mol weight: 368.46

## Reactions
Thromboxane B2 + Acceptor <=> 11-Dehydro-thromboxane B2 + Reduced acceptor (R05060)

## Pathways
Arachidonic acid metabolism (map00590)
Metabolic pathways (map01100)
Serotonergic synapse (map04726)

## Classification
Compounds with biological roles > Lipids > Eicosanoids > Thromboxanes
Lipids > FA  Fatty acyls > FA03 Eicosanoids > FA0303 Thromboxanes

## Cross-references
CAS: 67910-12-7
PubChem: 8248
LIPIDMAPS: LMFA03030004
NIKKAJI: J265.059B
